Receptor: Nlg2
Organism: Drosophila melanogaster

Ligands in cell-cell communication lists:
Nrx-1 (Neurexin 1): listed by FlyPhoneDB2; other; high rank; annotation